Curated chemical-gene interactions, Comparative Toxicogenomics Database (part 2 of 2)
Organism: Sus scrofa

- [the compound Chloride results in increased abundance of the compound] which results in increased expression of NLRP3 protein (PMID 33592257, 34416349)
- [the compound Chloride results in increased abundance of the compound] which results in increased expression of NOS2 mRNA (PMID 33592257, 34416349)
- [the compound Chloride results in increased abundance of the compound] which results in increased expression of NOS2 protein (PMID 33592257)
- the compound results in increased expression of and results in increased activity of NOS2 protein (PMID 39630331)
- [the compound Chloride results in increased abundance of the compound] which results in decreased expression of NQO1 mRNA (PMID 33493553)
- [the compound Chloride results in increased abundance of the compound] which results in increased expression of NQO1 mRNA (PMID 34416349)
- [the compound Chloride results in increased abundance of the compound] which results in decreased expression of NRF1 mRNA (PMID 33592257)
- [the compound Chloride results in increased abundance of the compound] which results in decreased expression of OPA1 mRNA (PMID 33592257)
- oxalomalic acid promotes the reaction [the compound results in increased cleavage of PARP1 protein] (PMID 16785314)
- [the compound Chloride results in increased abundance of the compound] which results in increased expression of PDK1 mRNA (PMID 34416349)
- [the compound Chloride results in increased abundance of the compound] which results in increased expression of PFKFB3 mRNA (PMID 34416349)
- [the compound Chloride results in increased abundance of the compound] which results in decreased expression of PIK3CG mRNA (PMID 33493553)
- [the compound Chloride results in increased abundance of the compound] which results in increased expression of PMAIP1 mRNA (PMID 33891997)
- [the compound Chloride results in increased abundance of the compound] which results in decreased expression of POMC protein (PMID 34416349)
- [the compound Chloride results in increased abundance of the compound] which results in increased expression of PPARA mRNA (PMID 34416349)
- [the compound Chloride results in increased abundance of the compound] which results in decreased expression of PPARGC1A mRNA (PMID 33592257)
- [the compound Chloride results in increased abundance of the compound] which results in decreased expression of PPARGC1A protein (PMID 33592257)
- [the compound Chloride results in increased abundance of the compound] which results in decreased expression of PRKAA1 mRNA (PMID 33592257)
- [the compound Chloride results in increased abundance of the compound] which results in increased expression of PRKAA1 mRNA (PMID 34416349)
- [the compound Chloride results in increased abundance of the compound] which results in increased expression of PRKAA2 mRNA (PMID 34416349)
- [the compound Chloride results in increased abundance of the compound] which results in increased expression of PRKAB1 mRNA (PMID 34416349)
- [the compound Chloride results in increased abundance of the compound] which results in increased expression of PRKAG1 mRNA (PMID 34416349)
- [the compound Chloride results in increased abundance of the compound] which results in increased expression of PRKAG3 mRNA (PMID 34416349)
- ursodoxicoltaurine inhibits the reaction [the compound results in decreased expression of PTGS1 mRNA] (PMID 37207789)
- [the compound Chloride results in increased abundance of the compound] which results in increased expression of PTGS2 mRNA (PMID 33592257)
- [the compound Chloride results in increased abundance of the compound] which results in increased expression of PTGS2 protein (PMID 33592257, 37806098)
- ursodoxicoltaurine inhibits the reaction [the compound results in decreased expression of PTGS2 mRNA] (PMID 37207789)
- ursodoxicoltaurine inhibits the reaction [the compound results in decreased expression of PTX3 mRNA] (PMID 37207789)
- [the compound Chloride results in increased abundance of the compound] which results in increased phosphorylation of RELA protein (PMID 34416349)
- [the compound Chloride results in increased abundance of the compound] which results in increased expression of RIPK3 mRNA (PMID 37806098)
- [the compound Chloride results in increased abundance of the compound] which results in increased expression of RIPK3 protein (PMID 37806098)
- [the compound Chloride results in increased abundance of the compound] which results in increased expression of SDHB mRNA (PMID 34416349)
- [the compound Chloride results in increased abundance of the compound] which results in increased expression of SERPINE1 mRNA (PMID 34416349)
- [the compound Chloride results in increased abundance of the compound] which results in increased expression of SERPINE1 protein (PMID 34416349)
- [the compound Chloride results in increased abundance of the compound] which results in increased expression of SMAD2 mRNA (PMID 34416349)
- [the compound Chloride results in increased abundance of the compound] which results in decreased expression of SOD1 mRNA (PMID 33493553)
- [the compound Chloride results in increased abundance of the compound] which results in increased expression of SOD1 mRNA (PMID 34416349)
- ursodoxicoltaurine inhibits the reaction [the compound results in increased expression of SOD1 mRNA] (PMID 37207789)
- [the compound Chloride results in increased abundance of the compound] which results in decreased expression of SOD2 mRNA (PMID 33493553)
- [the compound Chloride results in increased abundance of the compound] which results in increased expression of SOD2 mRNA (PMID 34416349)
- ursodoxicoltaurine affects the reaction [the compound results in increased expression of SOD2 mRNA] (PMID 37207789)
- SB 203580 inhibits the reaction [the compound results in increased phosphorylation of STAT1 protein] (PMID 21783819)
- SB 203580 inhibits the reaction [the compound results in increased phosphorylation of STAT3 protein] (PMID 21783819)
- [the compound Chloride results in increased abundance of the compound] which results in decreased expression of TFAM mRNA (PMID 33592257)
- [the compound Chloride results in increased abundance of the compound] which results in increased expression of TGFB1 mRNA (PMID 34416349)
- [the compound Chloride results in increased abundance of the compound] which results in increased expression of TGFB1 protein (PMID 34416349)
- [the compound Chloride results in increased abundance of the compound] which results in increased expression of TIMP1 mRNA (PMID 34416349)
- [the compound Chloride results in increased abundance of the compound] which results in increased expression of TIMP1 protein (PMID 34416349)
- [the compound Chloride results in increased abundance of the compound] which results in decreased expression of TIMP2 mRNA (PMID 34416349)
- [the compound Chloride results in increased abundance of the compound] which results in decreased expression of TIMP2 protein (PMID 34416349)
- [the compound Chloride results in increased abundance of the compound] which results in increased expression of TLR4 mRNA (PMID 34416349)
- [the compound Chloride results in increased abundance of the compound] which results in increased expression of TLR4 protein (PMID 34416349)
- [the compound Chloride results in increased abundance of the compound] which results in increased expression of TNF mRNA (PMID 33891997, 34416349)
- [the compound Chloride results in increased abundance of the compound] which results in increased expression of TNF protein (PMID 37806098)
- [ursodoxicoltaurine co-treated with the compound] results in increased expression of TNFAIP6 mRNA (PMID 37207789)
- ursodoxicoltaurine inhibits the reaction [the compound results in decreased expression of TNFAIP6 mRNA] (PMID 37207789)
- [the compound Chloride results in increased abundance of the compound] which results in increased expression of TNFRSF1A mRNA (PMID 33592257)
- [the compound Chloride results in increased abundance of the compound] which results in increased expression of TRAF2 mRNA (PMID 33891997)
- [the compound Chloride results in increased abundance of the compound] which results in increased expression of TRAF2 protein (PMID 33891997)
- [the compound Chloride results in increased abundance of the compound] which results in increased expression of TRAF6 mRNA (PMID 33592257)
- [the compound Chloride results in increased abundance of the compound] which results in decreased expression of TWNK mRNA (PMID 33592257)
- [the compound Chloride results in increased abundance of the compound] which results in increased expression of UQCRQ mRNA (PMID 34416349)
- [the compound Chloride results in increased abundance of the compound] which results in increased expression of VDR protein (PMID 37806098)
- [the compound Chloride results in increased abundance of the compound] which results in increased expression of XBP1 mRNA alternative form (PMID 33891997)
- ursodoxicoltaurine inhibits the reaction [the compound results in increased splicing of XBP1 mRNA] (PMID 37207789)

Effects on cell and tissue processes:
- the compound results in increased apoptotic chromosome condensation, in Ileum (PMID 35091949)
- [the compound Chloride results in increased abundance of the compound] which results in increased apoptotic process, in Mesentery, Lymph Nodes (PMID 33493553)
- [the compound Chloride results in increased abundance of the compound] which results in increased apoptotic process, in Groin, Lymph Nodes (PMID 33493553)
- [the compound Chloride results in increased abundance of the compound] which results in increased apoptotic process, in Pancreas (PMID 33891997)
- the compound results in increased apoptotic process, in Ileum (PMID 35091949)
- the compound results in increased apoptotic process, in Jejunum, Enterocytes, Cell Line, Transformed (PMID 35091949)
- the compound results in increased autolysosome, in Ileum (PMID 35091949)
- the compound results in decreased catalase activity, in Testis (PMID 39630331)
- the compound results in decreased catalase activity, in Liver (PMID 33444879)
- [the compound results in decreased catalase activity] which results in decreased activity of CAT protein, in Testis (PMID 39630331)
- [the compound results in decreased catalase activity] which results in decreased activity of CAT protein, in Liver (PMID 33444879)
- [the compound Chloride results in increased abundance of the compound] which results in increased cell population proliferation, in Pancreas, Th1 Cells (PMID 33891997)
- [the compound Chloride results in increased abundance of the compound] which results in increased collagen fibril organization, in Adrenal Glands (PMID 34416349)
- [the compound Chloride results in increased abundance of the compound] which affects cortisol metabolic process, in Serum (PMID 34416349)
- [[the compound Chloride results in increased abundance of the compound] which affects cortisol metabolic process] which results in decreased abundance of Hydrocortisone, in Serum (PMID 34416349)
- [the compound affects meiotic cell cycle process involved in oocyte maturation] which results in increased female meiosis I, in Oocytes (PMID 37207789)
- [the compound affects meiotic cell cycle process involved in oocyte maturation] which results in decreased female meiosis II, in Oocytes (PMID 37207789)
- ursodoxicoltaurine inhibits the reaction [[the compound affects meiotic cell cycle process involved in oocyte maturation] which results in decreased female meiosis II], in Oocytes (PMID 37207789)
- the compound affects glutathione metabolic process, in Testis (PMID 39630331)
- [the compound affects glutathione metabolic process] which results in decreased abundance of Glutathione, in Testis (PMID 39630331)
- [the compound Chloride results in increased abundance of the compound] which affects glutathione metabolic process, in Mesentery, Lymph Nodes (PMID 33493553)
- [the compound Chloride results in increased abundance of the compound] which affects glutathione metabolic process, in Groin, Lymph Nodes (PMID 33493553)
- [the compound Chloride results in increased abundance of the compound] which affects glutathione metabolic process, in Submandibular Gland, Lymph Nodes (PMID 33493553)
- [[the compound Chloride results in increased abundance of the compound] which affects glutathione metabolic process] which results in decreased abundance of Glutathione, in Mesentery, Lymph Nodes (PMID 33493553)
- [[the compound Chloride results in increased abundance of the compound] which affects glutathione metabolic process] which results in decreased abundance of Glutathione, in Groin, Lymph Nodes (PMID 33493553)
- [[the compound Chloride results in increased abundance of the compound] which affects glutathione metabolic process] which results in decreased abundance of Glutathione, in Submandibular Gland, Lymph Nodes (PMID 33493553)
- [the compound Chloride results in increased abundance of the compound] which results in decreased glutathione peroxidase activity, in Mesentery, Lymph Nodes (PMID 33493553)
- [the compound Chloride results in increased abundance of the compound] which results in decreased glutathione peroxidase activity, in Groin, Lymph Nodes (PMID 33493553)
- [the compound Chloride results in increased abundance of the compound] which results in decreased glutathione peroxidase activity, in Submandibular Gland, Lymph Nodes (PMID 33493553)
- the compound results in decreased glutathione peroxidase activity, in Liver (PMID 33444879)
- the compound affects hydrogen peroxide metabolic process, in Testis (PMID 39630331)
- [the compound affects hydrogen peroxide metabolic process] which results in increased abundance of Hydrogen Peroxide, in Testis (PMID 39630331)
- [the compound Chloride results in increased abundance of the compound] which affects hydrogen peroxide metabolic process, in Mesentery, Lymph Nodes (PMID 33493553)
- [the compound Chloride results in increased abundance of the compound] which affects hydrogen peroxide metabolic process, in Groin, Lymph Nodes (PMID 33493553)
- [the compound Chloride results in increased abundance of the compound] which affects hydrogen peroxide metabolic process, in Submandibular Gland, Lymph Nodes (PMID 33493553)
- [the compound Chloride results in increased abundance of the compound] which affects hydrogen peroxide metabolic process, in Adrenal Glands (PMID 34416349)
- [[the compound Chloride results in increased abundance of the compound] which affects hydrogen peroxide metabolic process] which results in increased abundance of Hydrogen Peroxide, in Mesentery, Lymph Nodes (PMID 33493553)
- [[the compound Chloride results in increased abundance of the compound] which affects hydrogen peroxide metabolic process] which results in increased abundance of Hydrogen Peroxide, in Groin, Lymph Nodes (PMID 33493553)
- [[the compound Chloride results in increased abundance of the compound] which affects hydrogen peroxide metabolic process] which results in increased abundance of Hydrogen Peroxide, in Submandibular Gland, Lymph Nodes (PMID 33493553)
- [[the compound Chloride results in increased abundance of the compound] which affects hydrogen peroxide metabolic process] which results in increased abundance of Hydrogen Peroxide, in Adrenal Glands (PMID 34416349)
- the compound results in increased hydrogen peroxide metabolic process, in Liver (PMID 33444879)
- [the compound results in increased hydrogen peroxide metabolic process] which results in increased abundance of Hydrogen Peroxide, in Liver (PMID 33444879)
- [the compound Chloride results in increased abundance of the compound] which results in increased inflammatory response, in Brain (PMID 33592257)
- [the compound Chloride results in increased abundance of the compound] which results in increased inflammatory response, in Adrenal Glands (PMID 34416349)
- [[the compound Chloride results in increased abundance of the compound] which results in increased inflammatory response] which results in increased neutrophil migration, in Adrenal Glands (PMID 34416349)
- the compound results in increased L-alanine:2-oxoglutarate aminotransferase activity, in Serum (PMID 33444879)
- [the compound results in increased L-alanine:2-oxoglutarate aminotransferase activity] which results in increased activity of GPT protein, in Serum (PMID 33444879)
- the compound results in increased L-aspartate:2-oxoglutarate aminotransferase activity, in Serum (PMID 33444879)
- [the compound Chloride results in increased abundance of the compound] which results in increased leukocyte migration involved in inflammatory response, in Lymph Nodes (PMID 37806098)
- the compound results in increased leukocyte migration involved in inflammatory response, in Liver (PMID 33444879)
- [the compound Chloride results in increased abundance of the compound] which affects lipid catabolic process, in Mesentery, Lymph Nodes (PMID 33493553)
- [the compound Chloride results in increased abundance of the compound] which affects lipid catabolic process, in Groin, Lymph Nodes (PMID 33493553)
- [the compound Chloride results in increased abundance of the compound] which affects lipid catabolic process, in Submandibular Gland, Lymph Nodes (PMID 33493553)
- [the compound Chloride results in increased abundance of the compound] which affects lipid catabolic process, in Adrenal Glands (PMID 34416349)
- [[the compound Chloride results in increased abundance of the compound] which affects lipid catabolic process] which results in increased abundance of Lipid Peroxides, in Adrenal Glands (PMID 34416349)
- [[the compound Chloride results in increased abundance of the compound] which affects lipid catabolic process] which results in increased abundance of Malondialdehyde, in Mesentery, Lymph Nodes (PMID 33493553)
- [[the compound Chloride results in increased abundance of the compound] which affects lipid catabolic process] which results in increased abundance of Malondialdehyde, in Groin, Lymph Nodes (PMID 33493553)
- [[the compound Chloride results in increased abundance of the compound] which affects lipid catabolic process] which results in increased abundance of Malondialdehyde, in Submandibular Gland, Lymph Nodes (PMID 33493553)
- [[the compound Chloride results in increased abundance of the compound] which affects lipid catabolic process] which results in increased abundance of Malondialdehyde, in Adrenal Glands (PMID 34416349)
- the compound results in increased lipid oxidation, in Liver (PMID 33444879)
- the compound results in increased lipid oxidation, in Testis (PMID 39630331)
- [the compound results in increased lipid oxidation] which results in increased abundance of Malondialdehyde, in Liver (PMID 33444879)
- [the compound results in increased lipid oxidation] which results in increased abundance of Malondialdehyde, in Testis (PMID 39630331)
- [the compound Chloride results in increased abundance of the compound] which results in increased macrophage activation, in Macrophages (PMID 34416349)
- [[the compound Chloride results in increased abundance of the compound] which results in increased macrophage activation] which results in increased expression of FCGR3A protein, in Macrophages (PMID 34416349)
- [the compound results in decreased meiotic cell cycle] which results in decreased oocyte maturation, in Oocytes (PMID 37207789)
- the compound affects meiotic cell cycle process involved in oocyte maturation, in Oocytes (PMID 37207789)
- [the compound Chloride results in increased abundance of the compound] which results in increased necrotic cell death, in Lymph Nodes (PMID 37806098)
- the compound affects nitric oxide metabolic process, in Testis (PMID 39630331)
- [the compound affects nitric oxide metabolic process] which results in increased abundance of Nitric Oxide, in Testis (PMID 39630331)
- the compound results in decreased ovarian cumulus expansion, in Cumulus Cells (PMID 37207789)
- ursodoxicoltaurine inhibits the reaction [the compound results in decreased ovarian cumulus expansion], in Cumulus Cells (PMID 37207789)
- the compound results in increased protein lipidation involved in autophagosome assembly, in Ileum (PMID 35091949)
- the compound results in increased protein lipidation involved in autophagosome assembly, in Jejunum, Enterocytes, Cell Line, Transformed (PMID 35091949)
- [the compound Chloride results in increased abundance of the compound] which results in increased pyroptosis, in Brain (PMID 33592257)
- the compound affects reactive oxygen species metabolic process, in Oocytes (PMID 37207789)
- [the compound affects reactive oxygen species metabolic process] which results in increased abundance of Reactive Oxygen Species, in Oocytes (PMID 37207789)
- ursodoxicoltaurine inhibits the reaction [[the compound affects reactive oxygen species metabolic process] which results in increased abundance of Reactive Oxygen Species], in Oocytes (PMID 37207789)
- the compound affects regulation of mitochondrial membrane potential, in Oocytes, Mitochondria (PMID 37207789)
- ursodoxicoltaurine inhibits the reaction [the compound affects regulation of mitochondrial membrane potential], in Oocytes, Mitochondria (PMID 37207789)
- [the compound Chloride results in increased abundance of the compound] which results in decreased superoxide dismutase activity, in Mesentery, Lymph Nodes (PMID 33493553)
- [the compound Chloride results in increased abundance of the compound] which results in decreased superoxide dismutase activity, in Groin, Lymph Nodes (PMID 33493553)
- [the compound Chloride results in increased abundance of the compound] which results in decreased superoxide dismutase activity, in Submandibular Gland, Lymph Nodes (PMID 33493553)
- the compound results in decreased superoxide dismutase activity, in Testis (PMID 39630331)
- the compound results in decreased superoxide dismutase activity, in Liver (PMID 33444879)

Compound: Cadmium (MeSH D002104)
